Curated chemical-gene interactions, Comparative Toxicogenomics Database (part 10 of 24)
Organism: Homo sapiens

- [NOG protein co-treated with the compound co-treated with dorsomorphin co-treated with 4-(5-benzo(1,3)dioxol-5-yl-4-pyridin-2-yl-1H-imidazol-2-yl)benzamide] results in increased expression of GRHL2 mRNA (PMID 27188386)
- [NOG protein co-treated with the compound co-treated with dorsomorphin co-treated with 4-(5-benzo(1,3)dioxol-5-yl-4-pyridin-2-yl-1H-imidazol-2-yl)benzamide] results in increased expression of GRHL3 mRNA (PMID 27188386)
- [NOG protein co-treated with the compound co-treated with dorsomorphin co-treated with 4-(5-benzo(1,3)dioxol-5-yl-4-pyridin-2-yl-1H-imidazol-2-yl)benzamide] results in decreased expression of GRIA3 mRNA (PMID 27188386)
- [NOG protein co-treated with the compound co-treated with dorsomorphin co-treated with 4-(5-benzo(1,3)dioxol-5-yl-4-pyridin-2-yl-1H-imidazol-2-yl)benzamide] results in decreased expression of GRIN2A mRNA (PMID 27188386)
- [NOG protein co-treated with the compound co-treated with dorsomorphin co-treated with 4-(5-benzo(1,3)dioxol-5-yl-4-pyridin-2-yl-1H-imidazol-2-yl)benzamide] results in decreased expression of GRM3 mRNA (PMID 27188386)
- [NOG protein co-treated with the compound co-treated with dorsomorphin co-treated with 4-(5-benzo(1,3)dioxol-5-yl-4-pyridin-2-yl-1H-imidazol-2-yl)benzamide] results in decreased expression of GRSF1 mRNA (PMID 27188386)
- [NOG protein co-treated with the compound co-treated with dorsomorphin co-treated with 4-(5-benzo(1,3)dioxol-5-yl-4-pyridin-2-yl-1H-imidazol-2-yl)benzamide] results in increased expression of GSR mRNA (PMID 27188386)
- [NOG protein co-treated with the compound co-treated with dorsomorphin co-treated with 4-(5-benzo(1,3)dioxol-5-yl-4-pyridin-2-yl-1H-imidazol-2-yl)benzamide] results in decreased expression of GSTM2 mRNA (PMID 27188386)
- [NOG protein co-treated with the compound co-treated with dorsomorphin co-treated with 4-(5-benzo(1,3)dioxol-5-yl-4-pyridin-2-yl-1H-imidazol-2-yl)benzamide] results in increased expression of GSTP1 mRNA (PMID 27188386)
- [NOG protein co-treated with the compound co-treated with dorsomorphin co-treated with 4-(5-benzo(1,3)dioxol-5-yl-4-pyridin-2-yl-1H-imidazol-2-yl)benzamide] results in decreased expression of GTF2H1 mRNA (PMID 27188386)
- [NOG protein co-treated with the compound co-treated with dorsomorphin co-treated with 4-(5-benzo(1,3)dioxol-5-yl-4-pyridin-2-yl-1H-imidazol-2-yl)benzamide] results in decreased expression of GTF2IRD1 mRNA (PMID 27188386)
- [NOG protein co-treated with the compound co-treated with dorsomorphin co-treated with 4-(5-benzo(1,3)dioxol-5-yl-4-pyridin-2-yl-1H-imidazol-2-yl)benzamide] results in decreased expression of GUCA1A mRNA (PMID 27188386)
- [NOG protein co-treated with the compound co-treated with dorsomorphin co-treated with 4-(5-benzo(1,3)dioxol-5-yl-4-pyridin-2-yl-1H-imidazol-2-yl)benzamide] results in decreased expression of GUCY1A1 mRNA (PMID 27188386)
- [NOG protein co-treated with the compound co-treated with dorsomorphin co-treated with 4-(5-benzo(1,3)dioxol-5-yl-4-pyridin-2-yl-1H-imidazol-2-yl)benzamide] results in increased expression of GUCY1A2 mRNA (PMID 27188386)
- [NOG protein co-treated with the compound co-treated with dorsomorphin co-treated with 4-(5-benzo(1,3)dioxol-5-yl-4-pyridin-2-yl-1H-imidazol-2-yl)benzamide] results in increased expression of GULP1 mRNA (PMID 27188386)
- [NOG protein co-treated with the compound co-treated with dorsomorphin co-treated with 4-(5-benzo(1,3)dioxol-5-yl-4-pyridin-2-yl-1H-imidazol-2-yl)benzamide] results in increased expression of GXYLT2 mRNA (PMID 27188386)
- [NOG protein co-treated with the compound co-treated with dorsomorphin co-treated with 4-(5-benzo(1,3)dioxol-5-yl-4-pyridin-2-yl-1H-imidazol-2-yl)benzamide] results in increased expression of GYG1 mRNA (PMID 27188386)
- [NOG protein co-treated with the compound co-treated with dorsomorphin co-treated with 4-(5-benzo(1,3)dioxol-5-yl-4-pyridin-2-yl-1H-imidazol-2-yl)benzamide] results in increased expression of GYPC mRNA (PMID 27188386)
- [NOG protein co-treated with the compound co-treated with dorsomorphin co-treated with 4-(5-benzo(1,3)dioxol-5-yl-4-pyridin-2-yl-1H-imidazol-2-yl)benzamide] results in decreased expression of H1-0 mRNA (PMID 27188386)
- [NOG protein co-treated with the compound co-treated with dorsomorphin co-treated with 4-(5-benzo(1,3)dioxol-5-yl-4-pyridin-2-yl-1H-imidazol-2-yl)benzamide] results in decreased expression of H1-3 mRNA (PMID 27188386)
- [NOG protein co-treated with the compound co-treated with dorsomorphin co-treated with 4-(5-benzo(1,3)dioxol-5-yl-4-pyridin-2-yl-1H-imidazol-2-yl)benzamide] results in decreased expression of H2AC6 mRNA (PMID 27188386)
- [NOG protein co-treated with the compound co-treated with dorsomorphin co-treated with 4-(5-benzo(1,3)dioxol-5-yl-4-pyridin-2-yl-1H-imidazol-2-yl)benzamide] results in decreased expression of H2BC21 mRNA (PMID 27188386)
- [NOG protein co-treated with the compound co-treated with dorsomorphin co-treated with 4-(5-benzo(1,3)dioxol-5-yl-4-pyridin-2-yl-1H-imidazol-2-yl)benzamide] results in decreased expression of H2BW4P mRNA (PMID 27188386)
- [NOG protein co-treated with the compound co-treated with dorsomorphin co-treated with 4-(5-benzo(1,3)dioxol-5-yl-4-pyridin-2-yl-1H-imidazol-2-yl)benzamide] results in decreased expression of H4C11 mRNA (PMID 27188386)
- [NOG protein co-treated with the compound co-treated with dorsomorphin co-treated with 4-(5-benzo(1,3)dioxol-5-yl-4-pyridin-2-yl-1H-imidazol-2-yl)benzamide] results in increased expression of HACD1 mRNA (PMID 27188386)
- [NOG protein co-treated with the compound co-treated with dorsomorphin co-treated with 4-(5-benzo(1,3)dioxol-5-yl-4-pyridin-2-yl-1H-imidazol-2-yl)benzamide] results in increased expression of HACD4 mRNA (PMID 27188386)
- [NOG protein co-treated with the compound co-treated with dorsomorphin co-treated with 4-(5-benzo(1,3)dioxol-5-yl-4-pyridin-2-yl-1H-imidazol-2-yl)benzamide] results in increased expression of HAND1 mRNA (PMID 27188386)
- [NOG protein co-treated with the compound co-treated with dorsomorphin co-treated with 4-(5-benzo(1,3)dioxol-5-yl-4-pyridin-2-yl-1H-imidazol-2-yl)benzamide] results in increased expression of HAPLN1 mRNA (PMID 27188386)
- [NOG protein co-treated with the compound co-treated with dorsomorphin co-treated with 4-(5-benzo(1,3)dioxol-5-yl-4-pyridin-2-yl-1H-imidazol-2-yl)benzamide] results in decreased expression of HAPLN4 mRNA (PMID 27188386)
- [NOG protein co-treated with the compound co-treated with dorsomorphin co-treated with 4-(5-benzo(1,3)dioxol-5-yl-4-pyridin-2-yl-1H-imidazol-2-yl)benzamide] results in decreased expression of HAUS4 mRNA (PMID 27188386)
- [NOG protein co-treated with the compound co-treated with dorsomorphin co-treated with 4-(5-benzo(1,3)dioxol-5-yl-4-pyridin-2-yl-1H-imidazol-2-yl)benzamide] results in decreased expression of HAUS6 mRNA (PMID 27188386)
- [NOG protein co-treated with the compound co-treated with dorsomorphin co-treated with 4-(5-benzo(1,3)dioxol-5-yl-4-pyridin-2-yl-1H-imidazol-2-yl)benzamide] results in increased expression of HBEGF mRNA (PMID 27188386)
- [NOG protein co-treated with the compound co-treated with dorsomorphin co-treated with 4-(5-benzo(1,3)dioxol-5-yl-4-pyridin-2-yl-1H-imidazol-2-yl)benzamide] results in decreased expression of HCG11 mRNA (PMID 27188386)
- [NOG protein co-treated with the compound co-treated with dorsomorphin co-treated with 4-(5-benzo(1,3)dioxol-5-yl-4-pyridin-2-yl-1H-imidazol-2-yl)benzamide] results in decreased expression of HCP5 mRNA (PMID 27188386)
- [NOG protein co-treated with the compound co-treated with dorsomorphin co-treated with 4-(5-benzo(1,3)dioxol-5-yl-4-pyridin-2-yl-1H-imidazol-2-yl)benzamide] results in decreased expression of HDAC4 mRNA (PMID 27188386)
- [NOG protein co-treated with the compound co-treated with dorsomorphin co-treated with 4-(5-benzo(1,3)dioxol-5-yl-4-pyridin-2-yl-1H-imidazol-2-yl)benzamide] results in decreased expression of HDAC5 mRNA (PMID 27188386)
- [NOG protein co-treated with the compound co-treated with dorsomorphin co-treated with 4-(5-benzo(1,3)dioxol-5-yl-4-pyridin-2-yl-1H-imidazol-2-yl)benzamide] results in decreased expression of HDHD2 mRNA (PMID 27188386)
- [NOG protein co-treated with the compound co-treated with dorsomorphin co-treated with 4-(5-benzo(1,3)dioxol-5-yl-4-pyridin-2-yl-1H-imidazol-2-yl)benzamide] results in decreased expression of HECW2 mRNA (PMID 27188386)
- [NOG protein co-treated with the compound co-treated with dorsomorphin co-treated with 4-(5-benzo(1,3)dioxol-5-yl-4-pyridin-2-yl-1H-imidazol-2-yl)benzamide] results in increased expression of HEG1 mRNA (PMID 27188386)
- [NOG protein co-treated with the compound co-treated with dorsomorphin co-treated with 4-(5-benzo(1,3)dioxol-5-yl-4-pyridin-2-yl-1H-imidazol-2-yl)benzamide] results in increased expression of HERPUD1 mRNA (PMID 27188386)
- [NOG protein co-treated with the compound co-treated with dorsomorphin co-treated with 4-(5-benzo(1,3)dioxol-5-yl-4-pyridin-2-yl-1H-imidazol-2-yl)benzamide] results in decreased expression of HES1 mRNA (PMID 27188386)
- [NOG protein co-treated with the compound co-treated with dorsomorphin co-treated with 4-(5-benzo(1,3)dioxol-5-yl-4-pyridin-2-yl-1H-imidazol-2-yl)benzamide] results in decreased expression of HES5 mRNA (PMID 27188386)
- [NOG protein co-treated with the compound co-treated with dorsomorphin co-treated with 4-(5-benzo(1,3)dioxol-5-yl-4-pyridin-2-yl-1H-imidazol-2-yl)benzamide] results in decreased expression of HES6 mRNA (PMID 27188386)
- [NOG protein co-treated with the compound co-treated with dorsomorphin co-treated with 4-(5-benzo(1,3)dioxol-5-yl-4-pyridin-2-yl-1H-imidazol-2-yl)benzamide] results in decreased expression of HESX1 mRNA (PMID 27188386)
- [NOG protein co-treated with the compound co-treated with dorsomorphin co-treated with 4-(5-benzo(1,3)dioxol-5-yl-4-pyridin-2-yl-1H-imidazol-2-yl)benzamide] results in decreased expression of HEXD mRNA (PMID 27188386)
- [NOG protein co-treated with the compound co-treated with dorsomorphin co-treated with 4-(5-benzo(1,3)dioxol-5-yl-4-pyridin-2-yl-1H-imidazol-2-yl)benzamide] results in decreased expression of HEYL mRNA (PMID 27188386)
- [NOG protein co-treated with the compound co-treated with dorsomorphin co-treated with 4-(5-benzo(1,3)dioxol-5-yl-4-pyridin-2-yl-1H-imidazol-2-yl)benzamide] results in decreased expression of HHEX mRNA (PMID 27188386)
- [NOG protein co-treated with the compound co-treated with dorsomorphin co-treated with 4-(5-benzo(1,3)dioxol-5-yl-4-pyridin-2-yl-1H-imidazol-2-yl)benzamide] results in increased expression of HHIP mRNA (PMID 27188386)
- [NOG protein co-treated with the compound co-treated with dorsomorphin co-treated with 4-(5-benzo(1,3)dioxol-5-yl-4-pyridin-2-yl-1H-imidazol-2-yl)benzamide] results in increased expression of HHIPL2 mRNA (PMID 27188386)
- [NOG protein co-treated with the compound co-treated with dorsomorphin co-treated with 4-(5-benzo(1,3)dioxol-5-yl-4-pyridin-2-yl-1H-imidazol-2-yl)benzamide] results in decreased expression of HIBADH mRNA (PMID 27188386)
- [NOG protein co-treated with the compound co-treated with dorsomorphin co-treated with 4-(5-benzo(1,3)dioxol-5-yl-4-pyridin-2-yl-1H-imidazol-2-yl)benzamide] results in decreased expression of HIF3A mRNA (PMID 27188386)
- [NOG protein co-treated with the compound co-treated with dorsomorphin co-treated with 4-(5-benzo(1,3)dioxol-5-yl-4-pyridin-2-yl-1H-imidazol-2-yl)benzamide] results in increased expression of HLA-B mRNA (PMID 27188386)
- [NOG protein co-treated with the compound co-treated with dorsomorphin co-treated with 4-(5-benzo(1,3)dioxol-5-yl-4-pyridin-2-yl-1H-imidazol-2-yl)benzamide] results in increased expression of HLA-C mRNA (PMID 27188386)
- [NOG protein co-treated with the compound co-treated with dorsomorphin co-treated with 4-(5-benzo(1,3)dioxol-5-yl-4-pyridin-2-yl-1H-imidazol-2-yl)benzamide] results in decreased expression of HLA-DMB mRNA (PMID 27188386)
- [NOG protein co-treated with the compound co-treated with dorsomorphin co-treated with 4-(5-benzo(1,3)dioxol-5-yl-4-pyridin-2-yl-1H-imidazol-2-yl)benzamide] results in decreased expression of HLA-DOA mRNA (PMID 27188386)
- [NOG protein co-treated with the compound co-treated with dorsomorphin co-treated with 4-(5-benzo(1,3)dioxol-5-yl-4-pyridin-2-yl-1H-imidazol-2-yl)benzamide] results in decreased expression of HLA-DRA mRNA (PMID 27188386)
- [NOG protein co-treated with the compound co-treated with dorsomorphin co-treated with 4-(5-benzo(1,3)dioxol-5-yl-4-pyridin-2-yl-1H-imidazol-2-yl)benzamide] results in increased expression of HLA-G mRNA (PMID 27188386)
- [NOG protein co-treated with the compound co-treated with dorsomorphin co-treated with 4-(5-benzo(1,3)dioxol-5-yl-4-pyridin-2-yl-1H-imidazol-2-yl)benzamide] results in decreased expression of HMGCR mRNA (PMID 27188386)
- [NOG protein co-treated with the compound co-treated with dorsomorphin co-treated with 4-(5-benzo(1,3)dioxol-5-yl-4-pyridin-2-yl-1H-imidazol-2-yl)benzamide] results in decreased expression of HMGCS1 mRNA (PMID 27188386)
- [NOG protein co-treated with the compound co-treated with dorsomorphin co-treated with 4-(5-benzo(1,3)dioxol-5-yl-4-pyridin-2-yl-1H-imidazol-2-yl)benzamide] results in decreased expression of HMMR-AS1 mRNA (PMID 27188386)
- [NOG protein co-treated with the compound co-treated with dorsomorphin co-treated with 4-(5-benzo(1,3)dioxol-5-yl-4-pyridin-2-yl-1H-imidazol-2-yl)benzamide] results in increased expression of HMOX1 mRNA (PMID 27188386)
- [NOG protein co-treated with the compound co-treated with dorsomorphin co-treated with 4-(5-benzo(1,3)dioxol-5-yl-4-pyridin-2-yl-1H-imidazol-2-yl)benzamide] results in increased expression of HNMT mRNA (PMID 27188386)
- [NOG protein co-treated with the compound co-treated with dorsomorphin co-treated with 4-(5-benzo(1,3)dioxol-5-yl-4-pyridin-2-yl-1H-imidazol-2-yl)benzamide] results in decreased expression of HNRNPD mRNA (PMID 27188386)
- [NOG protein co-treated with the compound co-treated with dorsomorphin co-treated with 4-(5-benzo(1,3)dioxol-5-yl-4-pyridin-2-yl-1H-imidazol-2-yl)benzamide] results in decreased expression of HNRNPH1 mRNA (PMID 27188386)
- [NOG protein co-treated with the compound co-treated with dorsomorphin co-treated with 4-(5-benzo(1,3)dioxol-5-yl-4-pyridin-2-yl-1H-imidazol-2-yl)benzamide] results in decreased expression of HNRNPH3 mRNA (PMID 27188386)
- [NOG protein co-treated with the compound co-treated with dorsomorphin co-treated with 4-(5-benzo(1,3)dioxol-5-yl-4-pyridin-2-yl-1H-imidazol-2-yl)benzamide] results in decreased expression of HNRNPR mRNA (PMID 27188386)
- [NOG protein co-treated with the compound co-treated with dorsomorphin co-treated with 4-(5-benzo(1,3)dioxol-5-yl-4-pyridin-2-yl-1H-imidazol-2-yl)benzamide] results in decreased expression of HNRNPU mRNA (PMID 27188386)
- [NOG protein co-treated with the compound co-treated with dorsomorphin co-treated with 4-(5-benzo(1,3)dioxol-5-yl-4-pyridin-2-yl-1H-imidazol-2-yl)benzamide] results in decreased expression of HOPX mRNA (PMID 27188386)
- [NOG protein co-treated with the compound co-treated with dorsomorphin co-treated with 4-(5-benzo(1,3)dioxol-5-yl-4-pyridin-2-yl-1H-imidazol-2-yl)benzamide] results in increased expression of HPS1 mRNA (PMID 27188386)
- [NOG protein co-treated with the compound co-treated with dorsomorphin co-treated with 4-(5-benzo(1,3)dioxol-5-yl-4-pyridin-2-yl-1H-imidazol-2-yl)benzamide] results in increased expression of HPSE mRNA (PMID 27188386)
- [NOG protein co-treated with the compound co-treated with dorsomorphin co-treated with 4-(5-benzo(1,3)dioxol-5-yl-4-pyridin-2-yl-1H-imidazol-2-yl)benzamide] results in decreased expression of HPSE2 mRNA (PMID 27188386)
- [NOG protein co-treated with the compound co-treated with dorsomorphin co-treated with 4-(5-benzo(1,3)dioxol-5-yl-4-pyridin-2-yl-1H-imidazol-2-yl)benzamide] results in increased expression of HRK mRNA (PMID 27188386)
- [NOG protein co-treated with the compound co-treated with dorsomorphin co-treated with 4-(5-benzo(1,3)dioxol-5-yl-4-pyridin-2-yl-1H-imidazol-2-yl)benzamide] results in increased expression of HS3ST1 mRNA (PMID 27188386)
- [NOG protein co-treated with the compound co-treated with dorsomorphin co-treated with 4-(5-benzo(1,3)dioxol-5-yl-4-pyridin-2-yl-1H-imidazol-2-yl)benzamide] results in decreased expression of HS3ST3B1 mRNA (PMID 27188386)
- [NOG protein co-treated with the compound co-treated with dorsomorphin co-treated with 4-(5-benzo(1,3)dioxol-5-yl-4-pyridin-2-yl-1H-imidazol-2-yl)benzamide] results in increased expression of HS3ST4 mRNA (PMID 27188386)
- [NOG protein co-treated with the compound co-treated with dorsomorphin co-treated with 4-(5-benzo(1,3)dioxol-5-yl-4-pyridin-2-yl-1H-imidazol-2-yl)benzamide] results in increased expression of HS3ST5 mRNA (PMID 27188386)
- [NOG protein co-treated with the compound co-treated with dorsomorphin co-treated with 4-(5-benzo(1,3)dioxol-5-yl-4-pyridin-2-yl-1H-imidazol-2-yl)benzamide] results in increased expression of HSBP1L1 mRNA (PMID 27188386)
- [NOG protein co-treated with the compound co-treated with dorsomorphin co-treated with 4-(5-benzo(1,3)dioxol-5-yl-4-pyridin-2-yl-1H-imidazol-2-yl)benzamide] results in decreased expression of HSD17B6 mRNA (PMID 27188386)
- [NOG protein co-treated with the compound co-treated with dorsomorphin co-treated with 4-(5-benzo(1,3)dioxol-5-yl-4-pyridin-2-yl-1H-imidazol-2-yl)benzamide] results in decreased expression of HSD17B8 mRNA (PMID 27188386)
- [NOG protein co-treated with the compound co-treated with dorsomorphin co-treated with 4-(5-benzo(1,3)dioxol-5-yl-4-pyridin-2-yl-1H-imidazol-2-yl)benzamide] results in decreased expression of HSF2 mRNA (PMID 27188386)
- [NOG protein co-treated with the compound co-treated with dorsomorphin co-treated with 4-(5-benzo(1,3)dioxol-5-yl-4-pyridin-2-yl-1H-imidazol-2-yl)benzamide] results in increased expression of HSPA4L mRNA (PMID 27188386)
- [NOG protein co-treated with the compound co-treated with dorsomorphin co-treated with 4-(5-benzo(1,3)dioxol-5-yl-4-pyridin-2-yl-1H-imidazol-2-yl)benzamide] results in increased expression of HSPB8 mRNA (PMID 27188386)
- [NOG protein co-treated with the compound co-treated with dorsomorphin co-treated with 4-(5-benzo(1,3)dioxol-5-yl-4-pyridin-2-yl-1H-imidazol-2-yl)benzamide] results in increased expression of HTATIP2 mRNA (PMID 27188386)
- [NOG protein co-treated with the compound co-treated with dorsomorphin co-treated with 4-(5-benzo(1,3)dioxol-5-yl-4-pyridin-2-yl-1H-imidazol-2-yl)benzamide] results in decreased expression of HTR2C mRNA (PMID 27188386)
- [NOG protein co-treated with the compound co-treated with dorsomorphin co-treated with 4-(5-benzo(1,3)dioxol-5-yl-4-pyridin-2-yl-1H-imidazol-2-yl)benzamide] results in decreased expression of HTRA1 mRNA (PMID 27188386)
- [NOG protein co-treated with the compound co-treated with dorsomorphin co-treated with 4-(5-benzo(1,3)dioxol-5-yl-4-pyridin-2-yl-1H-imidazol-2-yl)benzamide] results in increased expression of ICAM3 mRNA (PMID 27188386)
- [NOG protein co-treated with the compound co-treated with dorsomorphin co-treated with 4-(5-benzo(1,3)dioxol-5-yl-4-pyridin-2-yl-1H-imidazol-2-yl)benzamide] results in decreased expression of ICE2 mRNA (PMID 27188386)
- [NOG protein co-treated with the compound co-treated with dorsomorphin co-treated with 4-(5-benzo(1,3)dioxol-5-yl-4-pyridin-2-yl-1H-imidazol-2-yl)benzamide] results in increased expression of ID1 mRNA (PMID 27188386)
- [NOG protein co-treated with the compound co-treated with dorsomorphin co-treated with 4-(5-benzo(1,3)dioxol-5-yl-4-pyridin-2-yl-1H-imidazol-2-yl)benzamide] results in increased expression of ID4 mRNA (PMID 27188386)
- [NOG protein co-treated with the compound co-treated with dorsomorphin co-treated with 4-(5-benzo(1,3)dioxol-5-yl-4-pyridin-2-yl-1H-imidazol-2-yl)benzamide] results in increased expression of IDH3A mRNA (PMID 27188386)
- [NOG protein co-treated with the compound co-treated with dorsomorphin co-treated with 4-(5-benzo(1,3)dioxol-5-yl-4-pyridin-2-yl-1H-imidazol-2-yl)benzamide] results in increased expression of IDS mRNA (PMID 27188386)
- [NOG protein co-treated with the compound co-treated with dorsomorphin co-treated with 4-(5-benzo(1,3)dioxol-5-yl-4-pyridin-2-yl-1H-imidazol-2-yl)benzamide] results in increased expression of IER3 mRNA (PMID 27188386)
- [NOG protein co-treated with the compound co-treated with dorsomorphin co-treated with 4-(5-benzo(1,3)dioxol-5-yl-4-pyridin-2-yl-1H-imidazol-2-yl)benzamide] results in increased expression of IER5L mRNA (PMID 27188386)
- [NOG protein co-treated with the compound co-treated with dorsomorphin co-treated with 4-(5-benzo(1,3)dioxol-5-yl-4-pyridin-2-yl-1H-imidazol-2-yl)benzamide] results in increased expression of IFFO2 mRNA (PMID 27188386)
- [NOG protein co-treated with the compound co-treated with dorsomorphin co-treated with 4-(5-benzo(1,3)dioxol-5-yl-4-pyridin-2-yl-1H-imidazol-2-yl)benzamide] results in increased expression of IFI16 mRNA (PMID 27188386)
- [NOG protein co-treated with the compound co-treated with dorsomorphin co-treated with 4-(5-benzo(1,3)dioxol-5-yl-4-pyridin-2-yl-1H-imidazol-2-yl)benzamide] results in decreased expression of IFIT1 mRNA (PMID 27188386)
- [NOG protein co-treated with the compound co-treated with dorsomorphin co-treated with 4-(5-benzo(1,3)dioxol-5-yl-4-pyridin-2-yl-1H-imidazol-2-yl)benzamide] results in increased expression of IFIT3 mRNA (PMID 27188386)
- [NOG protein co-treated with the compound co-treated with dorsomorphin co-treated with 4-(5-benzo(1,3)dioxol-5-yl-4-pyridin-2-yl-1H-imidazol-2-yl)benzamide] results in decreased expression of IFITM1 mRNA (PMID 27188386)
- [NOG protein co-treated with the compound co-treated with dorsomorphin co-treated with 4-(5-benzo(1,3)dioxol-5-yl-4-pyridin-2-yl-1H-imidazol-2-yl)benzamide] results in increased expression of IFRD1 mRNA (PMID 27188386)
- [NOG protein co-treated with the compound co-treated with dorsomorphin co-treated with 4-(5-benzo(1,3)dioxol-5-yl-4-pyridin-2-yl-1H-imidazol-2-yl)benzamide] results in decreased expression of IFT140 mRNA (PMID 27188386)
- [NOG protein co-treated with the compound co-treated with dorsomorphin co-treated with 4-(5-benzo(1,3)dioxol-5-yl-4-pyridin-2-yl-1H-imidazol-2-yl)benzamide] results in increased expression of IFT20 mRNA (PMID 27188386)
- [NOG protein co-treated with the compound co-treated with dorsomorphin co-treated with 4-(5-benzo(1,3)dioxol-5-yl-4-pyridin-2-yl-1H-imidazol-2-yl)benzamide] results in decreased expression of IFT57 mRNA (PMID 27188386)
- [NOG protein co-treated with the compound co-treated with dorsomorphin co-treated with 4-(5-benzo(1,3)dioxol-5-yl-4-pyridin-2-yl-1H-imidazol-2-yl)benzamide] results in increased expression of IGF2R mRNA (PMID 27188386)
- [NOG protein co-treated with the compound co-treated with dorsomorphin co-treated with 4-(5-benzo(1,3)dioxol-5-yl-4-pyridin-2-yl-1H-imidazol-2-yl)benzamide] results in increased expression of IGFBP6 mRNA (PMID 27188386)
- [NOG protein co-treated with the compound co-treated with dorsomorphin co-treated with 4-(5-benzo(1,3)dioxol-5-yl-4-pyridin-2-yl-1H-imidazol-2-yl)benzamide] results in increased expression of IGFBP7 mRNA (PMID 27188386)
- [NOG protein co-treated with the compound co-treated with dorsomorphin co-treated with 4-(5-benzo(1,3)dioxol-5-yl-4-pyridin-2-yl-1H-imidazol-2-yl)benzamide] results in decreased expression of IGLON5 mRNA (PMID 27188386)
- [NOG protein co-treated with the compound co-treated with dorsomorphin co-treated with 4-(5-benzo(1,3)dioxol-5-yl-4-pyridin-2-yl-1H-imidazol-2-yl)benzamide] results in decreased expression of IGSF1 mRNA (PMID 27188386)
- [NOG protein co-treated with the compound co-treated with dorsomorphin co-treated with 4-(5-benzo(1,3)dioxol-5-yl-4-pyridin-2-yl-1H-imidazol-2-yl)benzamide] results in increased expression of IGSF11 mRNA (PMID 27188386)
- [NOG protein co-treated with the compound co-treated with dorsomorphin co-treated with 4-(5-benzo(1,3)dioxol-5-yl-4-pyridin-2-yl-1H-imidazol-2-yl)benzamide] results in decreased expression of IGSF21 mRNA (PMID 27188386)
- [NOG protein co-treated with the compound co-treated with dorsomorphin co-treated with 4-(5-benzo(1,3)dioxol-5-yl-4-pyridin-2-yl-1H-imidazol-2-yl)benzamide] results in increased expression of IKBIP mRNA (PMID 27188386)
- [NOG protein co-treated with the compound co-treated with dorsomorphin co-treated with 4-(5-benzo(1,3)dioxol-5-yl-4-pyridin-2-yl-1H-imidazol-2-yl)benzamide] results in increased expression of IL11 mRNA (PMID 27188386)
- [NOG protein co-treated with the compound co-treated with dorsomorphin co-treated with 4-(5-benzo(1,3)dioxol-5-yl-4-pyridin-2-yl-1H-imidazol-2-yl)benzamide] results in increased expression of IL13RA1 mRNA (PMID 27188386)
- [NOG protein co-treated with the compound co-treated with dorsomorphin co-treated with 4-(5-benzo(1,3)dioxol-5-yl-4-pyridin-2-yl-1H-imidazol-2-yl)benzamide] results in increased expression of IL1R1 mRNA (PMID 27188386)
- [NOG protein co-treated with the compound co-treated with dorsomorphin co-treated with 4-(5-benzo(1,3)dioxol-5-yl-4-pyridin-2-yl-1H-imidazol-2-yl)benzamide] results in decreased expression of IL1RAP mRNA (PMID 27188386)
- [NOG protein co-treated with the compound co-treated with dorsomorphin co-treated with 4-(5-benzo(1,3)dioxol-5-yl-4-pyridin-2-yl-1H-imidazol-2-yl)benzamide] results in decreased expression of IL1RAPL1 mRNA (PMID 27188386)
- [NOG protein co-treated with the compound co-treated with dorsomorphin co-treated with 4-(5-benzo(1,3)dioxol-5-yl-4-pyridin-2-yl-1H-imidazol-2-yl)benzamide] results in increased expression of IL6 mRNA (PMID 27188386)
- [NOG protein co-treated with the compound co-treated with dorsomorphin co-treated with 4-(5-benzo(1,3)dioxol-5-yl-4-pyridin-2-yl-1H-imidazol-2-yl)benzamide] results in increased expression of IL6R mRNA (PMID 27188386)
- [NOG protein co-treated with the compound co-treated with dorsomorphin co-treated with 4-(5-benzo(1,3)dioxol-5-yl-4-pyridin-2-yl-1H-imidazol-2-yl)benzamide] results in increased expression of IL6ST mRNA (PMID 27188386)
- [NOG protein co-treated with the compound co-treated with dorsomorphin co-treated with 4-(5-benzo(1,3)dioxol-5-yl-4-pyridin-2-yl-1H-imidazol-2-yl)benzamide] results in decreased expression of IMPDH2 mRNA (PMID 27188386)
- [NOG protein co-treated with the compound co-treated with dorsomorphin co-treated with 4-(5-benzo(1,3)dioxol-5-yl-4-pyridin-2-yl-1H-imidazol-2-yl)benzamide] results in increased expression of INAFM2 mRNA (PMID 27188386)
- [NOG protein co-treated with the compound co-treated with dorsomorphin co-treated with 4-(5-benzo(1,3)dioxol-5-yl-4-pyridin-2-yl-1H-imidazol-2-yl)benzamide] results in increased expression of INF2 mRNA (PMID 27188386)
- [NOG protein co-treated with the compound co-treated with dorsomorphin co-treated with 4-(5-benzo(1,3)dioxol-5-yl-4-pyridin-2-yl-1H-imidazol-2-yl)benzamide] results in increased expression of INHBA mRNA (PMID 27188386)
- [NOG protein co-treated with the compound co-treated with dorsomorphin co-treated with 4-(5-benzo(1,3)dioxol-5-yl-4-pyridin-2-yl-1H-imidazol-2-yl)benzamide] results in increased expression of INHBE mRNA (PMID 27188386)
- [NOG protein co-treated with the compound co-treated with dorsomorphin co-treated with 4-(5-benzo(1,3)dioxol-5-yl-4-pyridin-2-yl-1H-imidazol-2-yl)benzamide] results in decreased expression of INMT mRNA (PMID 27188386)
- [NOG protein co-treated with the compound co-treated with dorsomorphin co-treated with 4-(5-benzo(1,3)dioxol-5-yl-4-pyridin-2-yl-1H-imidazol-2-yl)benzamide] results in decreased expression of INO80D mRNA (PMID 27188386)
- [NOG protein co-treated with the compound co-treated with dorsomorphin co-treated with 4-(5-benzo(1,3)dioxol-5-yl-4-pyridin-2-yl-1H-imidazol-2-yl)benzamide] results in increased expression of INPP1 mRNA (PMID 27188386)
- [NOG protein co-treated with the compound co-treated with dorsomorphin co-treated with 4-(5-benzo(1,3)dioxol-5-yl-4-pyridin-2-yl-1H-imidazol-2-yl)benzamide] results in increased expression of INPP4B mRNA (PMID 27188386)
- [NOG protein co-treated with the compound co-treated with dorsomorphin co-treated with 4-(5-benzo(1,3)dioxol-5-yl-4-pyridin-2-yl-1H-imidazol-2-yl)benzamide] results in increased expression of INPP5D mRNA (PMID 27188386)
- [NOG protein co-treated with the compound co-treated with dorsomorphin co-treated with 4-(5-benzo(1,3)dioxol-5-yl-4-pyridin-2-yl-1H-imidazol-2-yl)benzamide] results in decreased expression of INSIG1 mRNA (PMID 27188386)
- [NOG protein co-treated with the compound co-treated with dorsomorphin co-treated with 4-(5-benzo(1,3)dioxol-5-yl-4-pyridin-2-yl-1H-imidazol-2-yl)benzamide] results in increased expression of INSM1 mRNA (PMID 27188386)
- [NOG protein co-treated with the compound co-treated with dorsomorphin co-treated with 4-(5-benzo(1,3)dioxol-5-yl-4-pyridin-2-yl-1H-imidazol-2-yl)benzamide] results in increased expression of INTS11 mRNA (PMID 27188386)
- [NOG protein co-treated with the compound co-treated with dorsomorphin co-treated with 4-(5-benzo(1,3)dioxol-5-yl-4-pyridin-2-yl-1H-imidazol-2-yl)benzamide] results in decreased expression of INTS6 mRNA (PMID 27188386)

Compound: Phenylmercuric Acetate (MeSH D010662)
